EC 2.4.1.83, dolichyl-phosphate beta-D-mannosyltransferase (SABIO-RK enzyme)
Other names: dolichol phosphate mannose synthase; GDP-mannose:dolichyl-phosphate beta-D-mannosyltransferase; GDP-Man:DolP mannosyltransferase; dolichyl mannosyl phosphate synthase; dolichyl-phospho-mannose synthase; GDP-mannose:dolichyl-phosphate mannosyltransferase; guanosine diphosphomannose-dolichol phosphate mannosyltransferase; dolichyl phosphate mannosyltransferase; dolichyl-phosphate mannose synthase; GDP-mannose-dolichol phosphate mannosyltransferase; GDP-mannose-dolichylmonophosphate mannosyltransferase; mannosylphosphodolichol synthase; mannosylphosphoryldolichol synthase
Class: Transferases > Glycosyltransferases > Hexosyltransferases

Reactions measured:
- GDPmannose + Dolichyl phosphate <-> GDP + Dolichyl phosphate D-mannose